MNXR203513: reaction in the MetaNetX namespace

Reaction: 2-oxoglutarate (MNXM1368744) + peramine (MNXM149160) + O2 (MNXM735438) = CO2 (MNXM13) + 8-hydroxyperamine (MNXM1411969) + succinate (MNXM25)
Mass and charge balanced.

The same reaction in each source database:
- Rhea 82167: peramine + 2-oxoglutarate + O2 = 8-hydroxyperamine + succinate + CO2
